Organism: Shewanella putrefaciens CN-32
Source: RegPrecise 3
Regulator type: RNA regulatory element
Size: 8 genes in 1 operons
Method: comparative genomics reconstruction; positions are relative to the first gene's start codon

Regulated operons:
- hisG-hisD-hisC-hisB-hisH-hisA-hisF-hisI. Element: CACCATCACCACCAT... at -77 (score 48.9). Genes: hisG (Sputcn32_2178): ATP phosphoribosyltransferase (EC 2.4.2.17); hisD (Sputcn32_2179): Histidinol dehydrogenase (EC 1.1.1.23); hisC (Sputcn32_2180): Histidinol-phosphate aminotransferase (EC 2.6.1.9); hisB (Sputcn32_2181): Histidinol-phosphatase (EC 3.1.3.15) / Imidazoleglycerol-phosphate dehydratase (EC 4.2.1.19); hisH (Sputcn32_2182): Imidazole glycerol phosphate synthase amidotransferase subunit (EC 2.4.2.-); hisA (Sputcn32_2183): Phosphoribosylformimino-5-aminoimidazole carboxamide ribotide isomerase (EC 5.3.1.16); hisF (Sputcn32_2184): Imidazole glycerol phosphate synthase cyclase subunit (EC 4.1.3.-); hisI (Sputcn32_2185): Phosphoribosyl-AMP cyclohydrolase (EC 3.5.4.19) / Phosphoribosyl-ATP pyrophosphatase (EC 3.6.1.31).

Regulon: His_leader regulon
Biological process: Histidine biosynthesis
Regulator family: RF00514
Regulog: His_leader - Shewanellaceae
